MNXR191822: reaction in the MetaNetX namespace

Reaction: octadecanoyl-CoA + 1-hexadecanoyl-sn-glycero-3-phosphocholine = 1-hexadecanoyl-2-octadecanoyl-sn-glycero-3-phosphocholine + CoA
Mass and charge balanced.
Compounds:
- octadecanoyl-CoA (MNXM1104352; chebi:57394), C39H66N7O17P3S, charge -4, SMILES CCCCCCCCCCCCCCCCCC(=O)SCCNC(=O)CCNC(=O)[C@H](O)C(C)(C)COP(=O)([O-])OP(=O)([O-])OC[C@H]1O[C@@H](N2C=NC3=C2N=CN=C3N)[C@H](O)[C@@H]1OP(=O)([O-])[O-]
- 1-hexadecanoyl-sn-glycero-3-phosphocholine (MNXM1107742; chebi:72998), C24H50NO7P, charge 0, SMILES CCCCCCCCCCCCCCCC(=O)OC[C@@H](O)COP(=O)([O-])OCC[N+](C)(C)C
- 1-hexadecanoyl-2-octadecanoyl-sn-glycero-3-phosphocholine (MNXM69304; chebi:73000), C42H84NO8P, charge 0, SMILES CCCCCCCCCCCCCCCCCC(=O)O[C@H](COC(=O)CCCCCCCCCCCCCCC)COP(=O)([O-])OCC[N+](C)(C)C
- CoA (MNXM727276; chebi:57287), C21H32N7O16P3S, charge -4, SMILES CC(C)(COP(=O)([O-])OP(=O)([O-])OC[C@H]1O[C@@H](N2C=NC3=C2N=CN=C3N)[C@H](O)[C@@H]1OP(=O)([O-])[O-])[C@@H](O)C(=O)NCCC(=O)NCCS

The same reaction in each source database:
- Rhea 35987: octadecanoyl-CoA + 1-hexadecanoyl-sn-glycero-3-phosphocholine = 1-hexadecanoyl-2-octadecanoyl-sn-glycero-3-phosphocholine + CoA
